Regulated entity: PZP
Type: protein
Organism: Homo sapiens
Identifier: P20742
Protein name: Pregnancy zone protein

Curated causal relations that act on it:
- MMP2 (72 kDa type IV collagenase) destabilizes PZP by cleavage at Thr718 (PYVPQLGtYNVIPLN).
  Evidence (PMID 9344465; in vitro): The complex formation was confirmed by the use of 125I-labeled matrix metalloproteinase-2. The cleavage sites in the "bait" regions following formation of high-molecular-weight complexes of matrix metalloproteinases with the alpha-macroglobulins were determined by protein sequence analysis. Pregnancy zone protein was cleaved at Thr693-Tyr694 and alpha2-macroglobulin at Gly679-Leu680 and Arg696-Leu697 by matrix metalloproteinase-2. Matrix metalloproteinase-9 cleaved alpha2-macroglobulin at the same site as matrix metalloproteinase-2, but cleavage of pregnancy zone protein was at Leu753-Ser754. MMP-2 and MMP-9 cause a significant degradation of these bands and the background, a degradation which is prevented by both a2M and PZP.
- MMP9 (Matrix metalloproteinase-9) destabilizes PZP by cleavage at Leu778 (WKAGAFClSEDAGLG).
  Evidence (PMID 9344465; in vitro): The complex formation was confirmed by the use of 125I-labeled matrix metalloproteinase-2. The cleavage sites in the "bait" regions following formation of high-molecular-weight complexes of matrix metalloproteinases with the alpha-macroglobulins were determined by protein sequence analysis. Pregnancy zone protein was cleaved at Thr693-Tyr694 and alpha2-macroglobulin at Gly679-Leu680 and Arg696-Leu697 by matrix metalloproteinase-2. Matrix metalloproteinase-9 cleaved alpha2-macroglobulin at the same site as matrix metalloproteinase-2, but cleavage of pregnancy zone protein was at Leu753-Ser754. MMP-2 and MMP-9 cause a significant degradation of these bands and the background, a degradation which is prevented by both a2M and PZP.